Kinetic measurements of one enzymatic reaction
Arabidopsis thaliana: 8-oxo-dGTP diphosphatase (EC 3.6.1.55), NUDT1 (Q9CA40). Source: AtNUDX1, an 8-oxo-7,8-dihydro-2'-deoxyguanosine 5'-triphosphate pyrophosphohydrolase, is responsible for eliminating oxidized nucleotides in Arabidopsis (PMID 17804481).
  - forward direction; cofactor Mg2+; recombinant; pH 8, 37 °C; Km(8-oxo-GTP) 2.81e-05 M, kcat/Km(8-oxo-GTP) 1.9e+04 M^-1 s^-1, concentration(8-oxo-GTP) 5e-06 to 0.0003 M, concentration(Mg2+) 0.005 M, kcat 0.54 s^-1, Vmax 2.833e-05 mol s^-1 g^-1, concentration(unknown compound) 0.0033 to 0.0167 mg/ml, Vmax/Km(8-oxo-GTP) 1 l g^-1 s^-1
Escherichia coli: 8-oxo-dGTP diphosphatase (EC 3.6.1.55), mutT (P08337). Source: Multiple enzyme activities of Escherichia coli MutT protein for sanitization of DNA and RNA precursor pools (PMID 15850400).
  - forward direction; cofactor Mg2+; rate law Michaelis-Menten; recombinant; pH 8, 30 °C; concentration(8-oxo-GTP) 1e-07 to 4e-06 M, concentration(Mg2+) 0.008 M, Km(8-oxo-GTP) 2.6e-07 M, Vmax 0.0003667 mol s^-1 g^-1, Vmax/Km(8-oxo-GTP) 1400 l g^-1 s^-1

Reaction: H2O + 8-oxo-GTP <-> Diphosphate + 8-oxo-GMP (SABIO-RK)